MNXR177610: RXN-9931.c

Reaction: 5 malonyl-CoA = CO2 + naphthalene-1,3,6,8-tetrol + 5 CoA
Not balanced or not checked.
Compounds:
- malonyl-CoA (MNXM1106093; chebi:57384), C24H33N7O19P3S, charge -5, SMILES CC(C)(COP(=O)([O-])OP(=O)([O-])OC[C@H]1O[C@@H](N2C=NC3=C2N=CN=C3N)[C@H](O)[C@@H]1OP(=O)([O-])[O-])[C@@H](O)C(=O)NCCC(=O)NCCSC(=O)CC(=O)[O-]
- CO2 (MNXM13; chebi:16526), CO2, charge 0, SMILES O=C=O
- naphthalene-1,3,6,8-tetrol (MNXM3320; chebi:18365), C10H8O4, charge 0, SMILES OC1=CC2=CC(O)=CC(O)=C2C(O)=C1
- CoA (MNXM727276; chebi:57287), C21H32N7O16P3S, charge -4, SMILES CC(C)(COP(=O)([O-])OP(=O)([O-])OC[C@H]1O[C@@H](N2C=NC3=C2N=CN=C3N)[C@H](O)[C@@H]1OP(=O)([O-])[O-])[C@@H](O)C(=O)NCCC(=O)NCCS

The same reaction in each source database:
- ModelSEED rxn25942 (RXN-9931.c): 5 Malonyl-CoA = 5 CoA + CO2 + 1,3,6,8-Naphthalenetetrol
